EC 3.4.11.5: prolyl aminopeptidase (BRENDA) (part 2 of 3)
Reaction: release of N-terminal proline from a peptide

Nakajima, Y.; Ito, K.; Sakata, M.; Xu, Y.; Nakashima, K.; Matsubara, F.; Hatakeyama, S.; Yoshimoto, T. Unusual extra space at the active site and high activity for acetylated hydroxyproline of prolyl aminopeptidase from Serratia marcescens (2006), J. Bacteriol., 188, 1599-1606.
Organisms: Serratia marcescens
Protein: pip (O32449)
Substrates and products: 4-acetyloxyproline-2-naphthylamide + H2O -> 2-naphthylamine + 4-acetyloxyproline; L-hydroxyproline-2-naphthylamide + H2O -> 2-naphthylamine + L-hydroxyproline; L-hydroxyprolyl-2-naphthylamide + H2O -> L-hydroxyproline + 2-naphthylamine; Pro-2-naphthylamide + H2O -> beta-naphthylamine + L-proline
Inhibitors (-): Ala-TBODA (1 mM); Sar-TBODA (10 mM)
KM: 0.42 mM for Pro-2-naphthylamide (Y149A mutant enzyme); 0.51 mM for Pro-2-naphthylamide (wild type enzyme); 0.83 mM for L-hydroxyproline-2-naphthylamide (Pro-bNA, F139A mutant enzyme); 0.84 mM for hydroxyproline-beta-naphthylamide (F236A mutant enzyme); 1.13 mM for hydroxyproline-beta-naphthylamide (Y149A mutant enzyme); 1.17 mM for Pro-2-naphthylamide (F139A mutant enzyme); 1.31 mM for Pro-2-naphthylamide (F236A mutant enzyme); 1.45 mM for 4-acetyloxyproline-beta-naphthylamide (F139A mutant enzyme); 1.58 mM for Pro-2-naphthylamide (C271A mutant enzyme); 1.6 mM for 4-acetyloxyproline-beta-naphthylamide (F236A mutant enzyme); 1.64 mM for 4-acetyloxyproline-beta-naphthylamide (wild type enzyme); 2.67 mM for 4-acetyloxyproline-beta-naphthylamide (C271A mutant enzyme); 2.92 mM for 4-acetyloxyproline-beta-naphthylamide (Y149A mutant enzyme); 4.27 mM for hydroxyproline-beta-naphthylamide (C271A mutant enzyme); 9.3 mM for L-hydroxyproline-2-naphthylamide (wild type enzyme)
kcat: 0.017 s-1 for L-hydroxyproline-2-naphthylamide (F236A mutant enzyme); 0.03-0.55 s-1 for Pro-2-naphthylamide (C271A mutant enzyme); 0.063 s-1 for L-hydroxyproline-2-naphthylamide (F139A mutant enzyme); 0.12 s-1 for L-hydroxyproline-2-naphthylamide (Y149A mutant enzyme); 0.35 s-1 for Pro-2-naphthylamide (F236A mutant enzyme); 0.63 s-1 for Pro-2-naphthylamide (Y149A mutant enzyme); 0.69 s-1 for Pro-2-naphthylamide (F139A mutant enzyme); 0.88 s-1 for 4-acetyloxyproline-2-naphthylamide (Y149A mutant enzyme); 1.79 s-1 for L-hydroxyproline-2-naphthylamide (C271A mutant enzyme); 3.13 s-1 for 4-acetyloxyproline-2-naphthylamide (F236A mutant enzyme); 3.52 s-1 for 4-acetyloxyproline-2-naphthylamide (F236A mutant enzyme); 3.9 s-1 for L-hydroxyproline-2-naphthylamide (wild type enzyme); 4.93 s-1 for 4-acetyloxyproline-2-naphthylamide (C271A mutant enzyme); 5.85 s-1 for 4-acetyloxyproline-2-naphthylamide (F139A mutant enzyme); 7.09 s-1 for Pro-2-naphthylamide (C271A mutant enzyme); 9.7 s-1 for Pro-2-naphthylamide (wild type enzyme); 84.1 s-1 for 4-acetyloxyproline-2-naphthylamide (wild type enzyme)
Specific activity: 0.21 µmol/min/mg (L-hydroxyproline-2-naphthylamide, at 37°C, pH 8.0); 0.8 µmol/min/mg (Pro-2-naphthylamide, at 37°C, pH 8.0); 8.34 µmol/min/mg (4-acetyloxyproline-2-naphthylamide, at 37°C, pH 8.0)
Crystal structure: hanging drop vapor diffusion
Cloning: expressed in Escherichia coli
Purification: column chromatography
Names used: proline iminopeptidase; Prolyl aminopeptidase

Fricke, B.; Aurich, H. Periplasmic aminopeptidases in Acinetobacter calcoaceticus and Pseudomonas aeruginosa (1993), J. Basic Microbiol., 33, 291-299.
Organisms: Acinetobacter calcoaceticus, Acinetobacter calcoaceticus 69-V, Pseudomonas aeruginosa
Protein: 69-V [Acinetobacter calcoaceticus, Acinetobacter calcoaceticus 69-V]; PAO1 [Pseudomonas aeruginosa]
Substrates and products: Pro-p-nitroanilide + H2O -> Pro + p-nitroaniline [Pseudomonas aeruginosa, Acinetobacter calcoaceticus, Acinetobacter calcoaceticus 69-V]
Specific activity: 1.43 µmol/min/mg (1 mM Pro-p-nitranilide in 0.05 M Tris/HCl, pH 7.5) [Acinetobacter calcoaceticus]
Localisation: periplasm [Pseudomonas aeruginosa, Acinetobacter calcoaceticus]
Molecular weight: 65000 Da (gel filtration) [Pseudomonas aeruginosa, Acinetobacter calcoaceticus]
Names used: PAP [Pseudomonas aeruginosa, Acinetobacter calcoaceticus]

Basten, D.E.J.W.; Moers, A.P.H.A.; van Ooyen, A.J.J.; Schaap, P.J. Characterisation of Aspergillus niger prolyl aminopeptidase (2005), Mol. Gen. Genet., 272, 673-679.
Organisms: Aspergillus niger
Protein: papA (Q96VT2)
Substrates and products: Ala-Pro + H2O -> L-alanine + L-proline; L-hydroxyprolyl-2-naphthylamide + H2O -> L-hydroxyproline + 2-naphthylamine; PLSRTLSVAAKK + H2O -> LSRTLSVAAKK + L-proline; PPGFSPFR + H2O -> PGFSPFR + L-proline; Pro-2-naphthylamide + H2O -> 2-naphthylamine + L-proline; Pro-4-nitroanilide + H2O -> 4-nitroaniline + L-proline; Pro-Ala + H2O -> L-alanine + L-proline; Pro-Leu-Gly-NH2 + H2O -> Leu-Gly-NH2 + L-proline
Inhibitors (-): PCMB; TLCK; TPCK
KM: 0.037 mM for Pro-4-nitroanilide
Specific activity: 0.21 µmol/min/mg (Pro-4-nitroanilide, cell free extract at 30°C, pH 7.5); 6.6 µmol/min/mg (PLSRTLSVAAKK, at 30°C, pH 7.5); 33.4 µmol/min/mg (Pro-Leu-Gly-NH2, at 30°C, pH 7.5); 55.5 µmol/min/mg (PPGFSPFR, at 30°C, pH 7.5); 85.5 µmol/min/mg (Pro-Ala, at 30°C, pH 7.5); 290 µmol/min/mg (Pro-4-nitroanilide, four-fold purified enzyme at 30°C, pH 7.5)
Subunits: hexamer (6 * 50000, SDS-PAGE)
Molecular weight: 50000 Da (6 * 50000, SDS-PAGE); 316000 Da (gel filtration of the native enzyme)
pH optimum: 7.5
pH range: 7-8
pH stability: 5-8 (highest stability found between pH 6 an 7)
Thermal stability: 37 °C (significant activity decrease at 50°C)
Cloning: expressed in Escherichia coli
Purification: four chromatography steps
Names used: PAP; Prolyl aminopeptidase

Marinho, C.E.; Olivo, R.d.o.A.; Zambotti-Villela, L.; Ribeiro-de-Andrade, T.N.; Fernandes, C.M.; Silveira, P.F. Renal and macrophage aminopeptidase activities in cyclosporin-treated mice (2006), Int. Immunopharmacol., 6, 415-425.
Organisms: Mus musculus
Protein: cyclosporin-treated mice
Source tissue: kidney (treatment with cyclosporin increases the activity of prolyl iminopeptidase as well as neutral, basic, cystyl and pyroglutamyl soluble aminopeptidase in the renal cortex)

Akioka, M.; Nakano, H.; Horikiri, A.; Tsujimoto, Y.; Matsui, H.; Shimizu, T.; Nakatsu, T.; Kato, H.; Watanabe, K. Overexpression, purification, crystallization and preliminary X-ray crystallographic studies of a proline-specific aminopeptidase from Aneurinibacillus sp. strain AM-1 (2006), Acta Crystallogr. Sect. F, 62, 1266-1268.
Organisms: Aneurinibacillus sp., Aneurinibacillus sp. am-1
Protein: amp (A2V759) [Aneurinibacillus sp., Aneurinibacillus sp. am-1]
Substrates and products: L-prolyl-4-nitroanilide + H2O -> L-proline + 4-nitroaniline [Aneurinibacillus sp., Aneurinibacillus sp. am-1]
Specific activity: 5.5 µmol/min/mg [Aneurinibacillus sp.]
Post-translational modification: proteolytic modification (N-terminal region from amino-acid positions 1-27 functions as a signal sequence for secretion) [Aneurinibacillus sp.]
Crystal structure: native enzyme and selenomethionine derivative in the resolution range between 20-2.1 A. Space group P212121 [Aneurinibacillus sp.]
Cloning: expression in Escherichia coli [Aneurinibacillus sp.]

Szawlowska, U.; Prus, W.; Bielawski, W. The molecular and biochemical characteristics of proline iminopeptidase from rye seedlings (Secale cereale L.) (2006), Acta Physiol. Plant., 28, 517-524.
Organisms: Secale cereale
Substrates and products: glycyl-2-naphthylamide + H2O -> glycine + 2-naphthylamine (6.4% of the activity with L-prolyl-2-naphthylamide); L-alanyl-2-naphthylamide + H2O -> L-alanine + 2-naphthylamine (6.1% of the activity with L-prolyl-2-naphthylamide); L-arginyl-2-naphthylamide + H2O -> L-arginine + 2-naphthylamine (3.2% of the activity with L-prolyl-2-naphthylamide); L-histidinyl-2-naphthylamide + H2O -> L-histidine + 2-naphthylamine (6.3% of the activity with L-prolyl-2-naphthylamide); L-leucyl-2-naphthylamide + H2O -> L-leucine + 2-naphthylamine (4.7% of the activity with L-prolyl-2-naphthylamide); L-phenylalanyl-2-naphthylamide + H2O -> L-phenylalanine + 2-naphthylamine (7.6% of the activity with L-prolyl-2-naphthylamide); L-prolyl-2-naphthylamide + H2O -> L-proline + 2-naphthylamine
Inhibitors (-): CuCl2 (1 mM, 9% residual activity); diisopropyl fluorophosphate (1 mM, 49% residual activity); E-64 (1 mM, 16% residual activity); not inhibitory: MgCl2, MnCl2, CaCl2; p-hydroxymercuribenzoic acid (1 mM, 2% residual activity); PbCl2 (1 mM, 9% residual activity); phenylmethylsulfonyl fluoride (1 mM, 51% residual activity); ZnCl2 (1 mM, 9% residual activity)
Specific activity: 8.5 µmol/min/mg (pH 7.5, 37°C)
Source tissue: seedling (shoot of seedling)
Subunits: tetramer (4 * 55400, SDS-PAGE)
Molecular weight: 225 Da (gel filtration); 55400 Da (4 * 55400, SDS-PAGE)
pH optimum: 7.8
pH range: 7.5-8
Temperature optimum: 37 °C
Thermal stability: 37 °C (30 min, stable up to)

Uraji, M.; Arima, J.; Uesugi, Y.; Iwabuchi, M.; Hatanaka, T. Effect of salt on the activity of Streptomyces prolyl aminopeptidase (2007), Biochim. Biophys. Acta, 1774, 1462-1469.
Organisms: Kitasatospora aureofaciens, Kitasatospora aureofaciens TH-3, Streptomyces lividans
Substrates and products: L-Pro-4-nitroanilide + H2O -> L-Pro + 4-nitroaniline [Streptomyces lividans]; L-Pro-4-nitroanilide + H2O -> L-Pro + 4-nitroaniline (highly selective) [Kitasatospora aureofaciens, Kitasatospora aureofaciens TH-3]
Inhibitors (-): enzyme is still active in 4.0 M NaCl [Kitasatospora aureofaciens]; p-chloromercuribenzoic acid [Kitasatospora aureofaciens]; pefabloc [Kitasatospora aureofaciens]; phenylmethylsulfonyl fluoride [Kitasatospora aureofaciens]
Specific activity: 3.28 µmol/min/mg (pH 7.0, 30°C) [Kitasatospora aureofaciens]
Source tissue: culture fluid [Kitasatospora aureofaciens, Streptomyces lividans]
Variants: construction of chimera between the salt-sensitive enzyme from Streptomyces lividans and the salt-resistant enzyme from Streptomyces aureofaciens. The fine tuning of the N-terminal conformation of Streptomyces aureofaciens enzyme by hydrophobic interaction is important for the salt tolerance [Kitasatospora aureofaciens, Streptomyces lividans]
Subunits: hexamer (6 * 42000, SDS-PAGE, 6 * 47519, calculated) [Kitasatospora aureofaciens]
Molecular weight: 42000 Da (6 * 42000, SDS-PAGE, 6 * 47519, calculated) [Kitasatospora aureofaciens]; 47519 Da (6 * 42000, SDS-PAGE, 6 * 47519, calculated) [Kitasatospora aureofaciens]; 250000 Da (gel filtration) [Kitasatospora aureofaciens]
pH optimum: 7-7.8 [Kitasatospora aureofaciens]
Temperature optimum: 55 °C [Kitasatospora aureofaciens]
pH stability: 5-9 [Kitasatospora aureofaciens]
Thermal stability: 50 °C (up to) [Kitasatospora aureofaciens]
Cloning: expression in Escherichia coli [Streptomyces lividans]; expression in Escherichia coli. Enzyme carrying a C-terminal His-tag is less stable than native enzyme [Kitasatospora aureofaciens]

Limnios, E.A.; Nguyen, N.L.; Ray, S.; McIver, C.J.; Tapsall, J.W. Dynamics of appearance and expansion of a prolyliminopeptidase-negative subtype among Neisseria gonorrhoeae isolates collected in Sydney, Australia, from 2002 to 2005 (2006), J. Clin. Microbiol., 44, 1400-1404.
Organisms: Neisseria gonorrhoeae
Application: analysis (chromogenic substrate tests for Neisseria gonorrhoeae based on the activity of prolyliminopeptidase should be combined with other tests. A study of a prolyliminopeptidase-negative subtype among Neisseria gonorrhoeae isolates in Australia reveals that up to 22% of isolates may be negative for enzyme activity); medicine (chromogenic substrate tests for Neisseria gonorrhoeae based on the activity of prolyliminopeptidase should be combined with other tests. A study of a prolyliminopeptidase-negative subtype among Neisseria gonorrhoeae isolates in Australia reveals that up to 22% of isolates may be negative for enzyme activity)
Names used: PIP

Zhang, L.; Jia, Y.; Wang, L.; Fang, R. A proline iminopeptidase gene upregulated in planta by a LuxR homologue is essential for pathogenicity of Xanthomonas campestris pv. campestris (2007), Mol. Microbiol., 65, 121-136.
Organisms: Xanthomonas campestris
Localisation: periplasm
Variants: disruption of gene results in significantly attenuated virulence of Xanthomonas campestris. Study on expression regulation
Subunits: x * 34000, SDS-PAGE
Molecular weight: 34000 Da (x * 34000, SDS-PAGE)

Alexander, S.; Martin, I.M.; Fenton, K.; Ison, C.A. The prevalence of proline iminopeptidase negative Neisseria gonorrhoeae throughout England and Wales (2006), Sex. Transm. Infect., 82, 280-282.
Organisms: Neisseria gonorrhoeae
Application: analysis (biochemical tests for Neisseria gonorrhoeae often rely on the activity of prolyliminopeptidase. The overall prevalence of enzyme-negative isolates is about 4.3% with significant geographical variation and higher frequency of these isolates among men who have sex with men); medicine (biochemical tests for Neisseria gonorrhoeae of rely on the activity of prolyliminopeptidase. The overall prevalence of enzyme-negative isolates is about 4.3% with significant geographical variation and higher frequency of these isolates among men who have sex with men)

Unemo, M.; Palmer, H.M.; Blackmore, T.; Herrera, G.; Fredlund, H.; Limnios, A.; Nguyen, N.; Tapsall, J. Global transmission of prolyliminopeptidase-negative Neisseria gonorrhoeae strains: implications for changes in diagnostic strategies (2007), Sex. Transm. Infect., 83, 47-51.
Organisms: Neisseria gonorrhoeae
Application: analysis (widespread dissemination, mainly among men who have sex with men, of indistinguishable and highly related genotypes that have evolved from a single N gonorrhoeae PIP-negative serovar IB-4 strain among several countries worldwide. An increased awareness of PIP-negative N gonorrhoeae strains is crucial); medicine (widespread dissemination, mainly among men who have sex with men, of indistinguishable and highly related genotypes that have evolved from a single N gonorrhoeae PIP-negative serovar IB-4 strain among several countries worldwide. An increased awareness of PIP-negative N gonorrhoeae strains is crucial)

Marinova, M.; Dolashki, A.; Altenberend, F.; Stevanovic, S.; Voelter, W.; Tchorbanov, B. Characterization of an aminopeptidase and a proline iminopeptidase from cabbage leaves (2008), Z. Naturforsch. C, 63, 105-112.
Organisms: Brassica oleracea
Protein: Brassica oleracea var. capitata
Substrates and products: L-prolyl-p-nitroanilide + H2O -> L-proline + p-nitroaniline; not active with L-Phe-p-nitroanilide, L-Ala-p-nitroanilide, L-Leu-p-nitroanilide, casein, and benzyl-Arg-p-nitroanilide
Inhibitors (-): Ag+; ethanol (strong inhibitor); EDTA, Mg2+, or Ca2+ show no or little inhibitory effect; Na+ (slight inhibition at 2 mM NaCl); p-chloromercuribenzoic acid; phenylmethylsulfonyl fluoride; Urea; Zn2+
Specific activity: 0.012 µmol/min/mg (crude extract, in 50 mM Tris-HCl, pH 7.5, at 37°C); 10 µmol/min/mg (after 700fold purification, in 50 mM Tris-HCl, pH 7.5, at 37°C)
Source tissue: leaf
Subunits: homotetramer (4 * 50000, SDS-PAGE); homotetramer (4 * 56000, gel filtration)
Molecular weight: 50000 Da (4 * 50000, SDS-PAGE); 56000 Da (4 * 56000, gel filtration); 204000 Da (gel filtration)
pH optimum: 8-8.5
Temperature optimum: 45 °C
Thermal stability: 50 °C (the enzyme starts to become labile at 50°C, after 120 min at 50°C 50% of its initial activity is lost)
Storage: 4°C, in 50 mM Tris-HCl buffer at pH 7.5, several months, no loss of activity; 4°C, in phosphate buffer between pH 7.5 and 8.5, overnight, remains stable; 4°C, in the absence of protective reagents, 3 days, little or no activity remains
Purification: ammonium sulfate fractionation, Toyopearl QAE-550C column chromatography, Sephadex G-200 gel filtration, and Mono Q column chromatography
Names used: proline iminopeptidase

Hynoenen, U.; Avall-Jaeaeskelaeinen, S.; Palva, A. Characterization and separate activities of the two promoters of the Lactobacillus brevis S-layer protein gene (2010), Appl. Microbiol. Biotechnol., 87, 657-668.
Organisms: Lactobacillus helveticus
Protein: pip (P52278)
Substrates and products: L-proline beta-naphthylamide + H2O -> L-proline + 2-naphthylamine
pH optimum: 7 (assay at)
Cloning: in a reporter plasmids, one of the two consecutive S-layer protein (slpA) promoters (P1, P2) is placed upstream of the Lactobacillus helveticus proline iminopeptidase gene, and defined parts of the sequences upstream of the promoter are deleted. Reporter plasmid is expressed in Lactobacillus lactis and reporter gene expression is determined
Names used: PepI; proline iminopeptidase

Li, N.; Wu, J.M.; Zhang, L.F.; Zhang, Y.Z.; Feng, H. Characterization of a unique proline iminopeptidase from white-rot basidiomycetes Phanerochaete chrysosporium (2010), Biochimie, 92, 779-788.
Organisms: Phanerodontia chrysosporium
Protein: PiPA (C6KI04)
Substrates and products: L-proline 4-nitroanilide + H2O -> L-proline + 4-nitroaniline; the recombinant enzyme can cleave the peptides derived from enzyme-hydrolytic natural proteins to release free lysine
Inhibitors (-): Al3+ (slight inhibition); Ba2+ (slight inhibition); benzamidine (moderate inhibition); Ca2+ (slight inhibition); Co2+ (strong inhibition); Cu2+ (almost inactivates the enzyme); Fe2+ (slight inhibition); Fe3+ (slight inhibition); Hg2+ (almost inactivates the enzyme); hydrochloride (moderate inhibition); Mg2+ (slight inhibition); Mn2+ (strong inhibition); Ni2+ (strong inhibition); phenylmethanesulfonyl fluoride (moderate inhibition); Zn2+ (almost inactivates the enzyme)
KM: 2.15 mM for proline-4-nitroanilide (Vmax: 347.86 micromol/min/mg)
kcat: 218.1 s-1 for proline-4-nitroanilide
Variants: D264A (mutant shows no enzymatic activity); H292L (mutant shows no enzymatic activity); S107D (mutant shows no enzymatic activity)
Molecular weight: 37620 Da (calculated from cDNA); 38000 Da (SDS-PAGE)
pH optimum: 8 (optimal pH and assay at)
Temperature optimum: 45 °C (optimal temperature and assay at)
Cloning: expressed in Escherichia coli
Names used: PchPiPA

Matsushita-Morita, M.; Furukawa, I.; Suzuki, S.; Yamagata, Y.; Koide, Y.; Ishida, H.; Takeuchi, M.; Kashiwagi, Y.; Kusumoto, K.I. Characterization of recombinant prolyl aminopeptidase from Aspergillus oryzae (2009), J. Appl. Microbiol., 109, 156-165.
Organisms: Aspergillus oryzae
Protein: pamA (C6L823)
Substrates and products: L-hydroxyproline-2-naphthylamide + H2O -> L-hydroxyproline + 2-naphthylamine; L-Pro-4-nitroanilide + H2O -> L-Pro + 4-nitroaniline; PLSRTLSVAAKK + H2O -> Pro + LSRTLSVAAKK; PPGFSPFR + H2O -> Pro + PGFSPFR; Pro-2-naphthylamide + H2O -> Pro + 2-naphthylamide; Pro-Ala + H2O -> Pro + Ala (PamA releases Pro from amino terminus of a dipeptide Pro-Ala, and not from Ala-Pro); Pro-Leu-Gly + H2O -> Leu-Gly + Pro
Inhibitors (-): 2-mercaptoethanol (1 mM ZnCl2 and 5 mM beta-mercapthoethanol, respectively, relative activity: 61%); bestatin (0.002 mM, relative activity: 65%); EDTA (1 mM, relative activity: 68%); leupeptin (0.04 mM, relative activity: 68%); N-tosyl-L-lysine chloromethyl ketone (4 mM, relative activity: 37%); N-tosyl-L-phenylalanyl chloromethyl ketone (0.02 mM, relative activity: 69%); p-chloromercuribenzenesulfonate (0.1 mM, relative activity: 0%); ZnCl2 (1 mM ZnCl2 + and 5 mM beta-mercapthoethanol, respectively, relative activity: 61%)
KM: 0.095 mM for L-Pro-4-nitroanilide (pH 7.5, 30°C); 0.31 mM for Pro-Ala (pH 7.5, 30°C)
Specific activity: PAP activity in the mycelia grown in rich medium containing glucose (repressing condition) is twice that in starch (inducing condition); 2.4 µmol/min/mg (substrate: PLSRTLSVAAKK); 4.5 µmol/min/mg (substrate: PPGFSPFR); 18.3 µmol/min/mg (substrate: L-Pro-4-nitroanilide); 20.3 µmol/min/mg (substrate: Pro-2-naphthylamide); 22.2 µmol/min/mg (substrate: Pro-Leu-Gly); 25.7 µmol/min/mg (substrate: Pro-Ala); 42.4 µmol/min/mg (substrate: L-hydroxyproline-2-naphthylamide)
Subunits: hexamer (6 * 48000, SDS-PAGE)
Molecular weight: 48000 Da (SDS-PAGE analysis reveals two protein bands (51 kDa and 48 kDa)); 51000 Da (SDS-PAGE analysis reveals two protein bands (51 kDa and 48 kDa)); 313000 Da (gel filtration)
pH optimum: 7.5 (assay at and optimal pH)
pH range: 7-11
Temperature optimum: 30 °C (assay at)
Thermal stability: 50 °C (enzyme gets inactivated above 50°C)
Cloning: PAP is overexpressed as a His-tag fusion protein under a taka-amylase gene (amyB) promoter with a limited expressing condition in Aspergillus oryzae
Purification: enzyme is partially purified through two-step column chromatography using a Ni-IMAC column and a MonoQ column
Names used: pamA; PAP

Mahon, C.S.; ODonoghue, A.J.; Goetz, D.H.; Murray, P.G.; Craik, C.S.; Tuohy, M.G. Characterization of a multimeric, eukaryotic prolyl aminopeptidase: an inducible and highly specific intracellular peptidase from the non-pathogenic fungus Talaromyces emersonii (2009), Microbiology, 155, 3673-3682.
Organisms: Rasamsonia emersonii
Protein: Q8X1C7
Substrates and products: L-proline-7-amido-4-methylcoumarin + H2O -> L-proline + 7-amino-4-methylcoumarin (enzyme displays a 50fold specificity for cleaving N-terminal Pro-X compared with Ala-X or Val-X bonds)
Inhibitors (-): 4-chloromercuribenzoate (0.1 mM, relative activity: 6%); diethylpyrocarbonate (1 mM, relative activity: 3%); HgCl2 (0.5 mM, relative activity: 31%); iodoacetic acid (0.2 mM, relative activity: 52%); N-ethylmaleimide (0.1 mM, relative activity: 71%); N-tosyl-L-lysine chloromethyl ketone (1 mM, relative activity: 62%)
KM: 0.101 mM for L-proline-7-amido-4-methylcoumarin
kcat: 213.7 s-1 for L-proline-7-amido-4-methylcoumarin
kcat/KM: 2100 mM-1 s-1 for L-proline-7-amido-4-methylcoumarin
Expression: up-regulated (Northern analysis indicates that Tepap mRNA levels are regulated by the composition of the growth medium. Highest Tepap transcript levels are observed when the fungus is grown in medium containing glucose and the protein hydrolysate casitone)
Subunits: hexamer (gel filtration chromatography, 6 * 46000)
Molecular weight: 46000 Da (SDS-PAGE); 50600 Da (calculated from cDNA)
pH optimum: 7.4
Temperature optimum: 50 °C
Thermal stability: 50 °C (enzyme retains 40% activity after 1 h and is completely inactivated after 2 h); 60 °C (50% activity)
Cloning: cloned in Escherichia coli
Purification: purified to homogeneity by ammonium sulfate fractionation followed by five successive chromatographic steps
Names used: Prolyl aminopeptidase; TePAP

Ding, G.W.; Zhou, N.D.; Tian, Y.P. Over-expression of a proline specific aminopeptidase from Aspergillus oryzae JN-412 and its application in collagen degradation (2014), Appl. Biochem. Biotechnol., 173, 1765-1777.
Organisms: Aspergillus oryzae
Substrates and products: Collagen + H2O -> ?; L-Pro-4-nitroanilide + H2O -> L-Pro + 4-nitroaniline (using ten different aminoacyl-pNA substrates. PAP only shows catalytic activity toward L-Pro-4-nitroanilide)
Metals and ions: Cu2+ (inhibits activity); Ni2+ (enhances activity); Zn2+ (inhibits activity)
Inhibitors (-): PMSF
KM: 0.13 mM for L-Pro-4-nitroanilide (pH 7.5, 60°C)
Molecular weight: 50000 Da (SDS-PAGE)
pH optimum: 7.5
Temperature optimum: 60 °C
Thermal stability: 30 °C (after 1 h enzyme still maintains an activity of 80%)
Cloning: expressed in Escherichia coli BL21 as a His-tagged fusion protein
Purification: using Ni-NTA chromatography
Names used: PAP; proline-specific aminopeptidase

Szawlowska, U.; Grabowska, A.; Zdunek-Zastocka, E.; Bielawski, W. TsPAP1 encodes a novel plant prolyl aminopeptidase whose expression is induced in response to suboptimal growth conditions (2012), Biochem. Biophys. Res. Commun., 419, 104-109.
Organisms: x Triticosecale
Expression: up-regulated (in plants grown on nutrient media supplemented with NaCl or metal ions (such as cadmium and aluminium ions) in the nutrient medium, a considerable increase in the expression of TsPAP1 is observed); up-regulated (under drought conditions, a significant 2.5fold increase in the TsPAP1 transcript level is observed as early as the first day after the stress application)
Source tissue: seedling
Molecular weight: 43900 Da
Cloning: expressed in Escherichia coli
Names used: TsPAP1

Navidghasemizad, S.; Takala, T.; Alatossava, T.; Saris, P. Proline iminopeptidase PepI overexpressing Lactobacillus casei as an adjunct starter in Edam cheese (2013), Bioengineered, 4, 408-412.
Organisms: Lactobacillus helveticus
Substrates and products: L-Pro-4-nitroanilide + H2O -> L-Pro + 4-nitroaniline
Temperature optimum: 37 °C (assay at)
Cloning: expressed in Lactobacillus casei strain. The strain successfully survives 12 weeks of ripening period in cheese. The food-grade plasmid carrying the pepI gene, is stable and PepI enzyme is active in LAB6 cells isolated at different stages of the ripening process
Names used: PepI; proline iminopeptidase

Nandan, A.S.; Nampoothiri, K.M. Unveiling aminopeptidase P from Streptomyces lavendulae: molecular cloning, expression and biochemical characterization (2014), Enzyme Microb. Technol., 55, 7-13.
Organisms: Streptomyces lavendulae
Protein: M4MBM1
Natural substrates and products: bradykinin + H2O -> ?; Gly-Pro-4-nitroanilide + H2O -> ?
Metals and ions: Co2+ (enhances activity); Cu2+ (enhances activity); Mg2+ (enhances activity); Mn2+ (enhances activity, atomic absorption studies reveal the presence of Mn2+ in the protein as a co-factor)
Inhibitors (-): 1,10-phenanthroline; DTT; EDTA; PMSF
Subunits: tetramer (60000 * 4)
Molecular weight: 60000 Da (SDS-PAGE); 240000 Da (native PAGE)
pH optimum: 8
Temperature optimum: 32 °C
Thermal stability: 50 °C (enzyme retains 50% of activity after 30 min of incubation)
Cloning: expressed in Escherichia coli as a His-tagged fusion protein
Purification: using Ni-NTA chromatography
Names used: aminopeptidase P; APP

Li, N.; Wu, J.M.; Zhang, L.F.; Zhang, Y.Z.; Feng, H. Characterization of a unique proline iminopeptidase from white-rot basidiomycetes Phanerochaete chrysosporium (2010), Biochimie, 92, 779-788 .
Organisms: Phanerodontia chrysosporium
Protein: PiPA (C6KI04)
Substrates and products: L-Pro-4-nitroanilide + H2O -> L-Pro + 4-nitroaniline; enzyme releases L-lysine from various hydrolytic products of milk, BSA and collagen treated with the alkaline protease DHAP. No substrates: L-Leu-4-nitroanilide, L-Phe-4-nitroanilide, L-Tyr-4-nitroanilide Gly-Gly-Gly-4-nitroanilide, L-Ser-Gly-L-Arg-4-nitroanilide, L-Ala-L-Ala-L-Val4-nitroanilide, L-Ala-L-Ala-L-Pro-L-Leu-4-nitroanilide, L-Ala-L-Ala-L-Val-L-Ala-4-nitroanilide
Inhibitors (-): Benzamidine hydrochloride (5 mM, 47.6% residual activity); Cu2+ (1 mM, 3.1% residual activity); EDTA (5 mM, 85.7% residual activity); Hg2+ (1 mM, 0.8% residual activity); not inhibitory: dithiothreitol, 2-mercaptoethanol, H2O2; phenylmethylsulfonyl fluoride (5 mM, 43.4% residual activity); Zn2+ (1 mM, 1.2% residual activity)
KM: 2.15 mM for L-Pro-4-nitroanilide (pH 7.5, 45°C)
kcat: 218 s-1 for L-Pro-4-nitroanilide (pH 7.5, 45°C)
kcat/KM: 104 mM-1 s-1 for L-Pro-4-nitroanilide (pH 7.5, 45°C)
Variants: D264A (mutation in educed catalytic residue, complete inactivation); D264H (mutation in educed catalytic residue, complete inactivation); S107D (mutation in educed catalytic residue, complete inactivation)
Subunits: c * 38000, SDS-PAGE, x * 37619, calculated
pH optimum: 8
pH range: 5-11
Temperature optimum: 45 °C
Thermal stability: 40 °C (stable for 30 min); 55 °C (10 min, complete loss of activity)
Cloning: expression in Escherichia coli
Names used: PiPA

Wang, K.D.; Wang, K.H.; Zhou, N.D.; Tian, Y.P. Secretory expression, purification, characterization, and application of an Aspergillus oryzae prolyl aminopeptidase in Bacillus subtilis (2017), Appl. Biochem. Biotechnol., 181, 1611-1623 .
Organisms: Aspergillus oryzae, Aspergillus oryzae JN-412
Protein: pap (W8GG09) [Aspergillus oryzae, Aspergillus oryzae JN-412]
Substrates and products: the enzyme cleaves N-terminal Pro residues from many peptides but shows varying hydrolysis rates for various Pro-X dipeptides or peptides of different lengths. The recombinant prolyl aminopeptidase hydrolyzes Pro-4-nitroanilide specifically and no activity is observed toward other 4-nitroanilide substrates. No activity with Leu-Pro. Enzyme PAP can act on casein [Aspergillus oryzae, Aspergillus oryzae JN-412]; Pro-4-nitroanilide + H2O -> Pro + 4-nitroaniline [Aspergillus oryzae]; Pro-Leu + H2O -> Pro + Leu (69.5% activity compared to Pro-Phe-Gly-Lys) [Aspergillus oryzae, Aspergillus oryzae JN-412]; Pro-Leu-Ser-Arg-Thr-Leu-Ser-Val-Ala-Ala-Lys-Lys + H2O -> Pro + Leu-Ser-Arg-Thr-Leu-Ser-Val-Ala-Ala-Lys-Lys (17.4% activity compared to Pro-Phe-Gly-Lys) [Aspergillus oryzae]; Pro-Lys + H2O -> Pro + Lys (74.4% activity compared to Pro-Phe-Gly-Lys) [Aspergillus oryzae, Aspergillus oryzae JN-412]; Pro-Phe-Gly-Lys + H2O -> Pro + Phe-Gly-Lys (best peptide substrate) [Aspergillus oryzae, Aspergillus oryzae JN-412]; Pro-Pro + H2O -> Pro + Pro (44.1% activity compared to Pro-Phe-Gly-Lys) [Aspergillus oryzae, Aspergillus oryzae JN-412]
Metals and ions: NaCl (activates at up to over 4 M) [Aspergillus oryzae]
Inhibitors (-): Cu2+ (strong inhibition) [Aspergillus oryzae]; Zn2+ (strong inhibition) [Aspergillus oryzae]
KM: 0.054 mM for Pro-4-nitroanilide (pH 7.5, 50°C, recombinant enzyme) [Aspergillus oryzae]
Subunits: x * 50000, recombinant His-tagged enzyme, SDS-PAGE [Aspergillus oryzae]
pH optimum: 7.5 (recombinant His-tagged enzyme) [Aspergillus oryzae]
Temperature optimum: 50 °C (recombinant His-tagged enzyme) [Aspergillus oryzae]
pH stability: 6-11 (purified recombinant His-tagged enzyme, stable within this range) [Aspergillus oryzae]
Thermal stability: 50 °C (purified recombinant His-tagged enzyme, stable below) [Aspergillus oryzae]
Cloning: gene pap, recombinant expression of N-terminal His6-tagged enzyme in Bacillus subtilis strain WB600, the enzyme is secreted by adding 2 mM CaCl2 and 5% D-sorbitol, extracellular and intracellular PAP activities are 7.2 and 78.6 U/ml, respectively. Sorbitol and mannitol raise the level of the secretion, but sorbitol is slightly better than mannitol and increases 100.19% compared with the control. CaCl2 can further improve the secretion level of the extracellular enzyme [Aspergillus oryzae]
Purification: recombinant N-terminal His6-tagged PAP 4.3fold from Bacillus subtilis by dialysis, nickel affinity chromatography, and ultrafiltration [Aspergillus oryzae]
Names used: PAP [Aspergillus oryzae]; Prolyl aminopeptidase [Aspergillus oryzae]

da Silva, F.L.; Dixon, M.W.; Stack, C.M.; Teuscher, F.; Taran, E.; Jones, M.K.; Lovas, E.; Tilley, L.; Brown, C.L.; Trenholme, K.R.; Dalton, J.P.; Gardiner, D.L.; Skinner-Adams, T.S. A Plasmodium falciparum S33 proline aminopeptidase is associated with changes in erythrocyte deformability (2016), Exp. Parasitol., 169, 13-21 .
Organisms: Plasmodium falciparum
Protein: PF3D7_1401300 (Q8IM75)
Substrates and products: PfPAPis a prolyl aminopeptidase with a preference for N-terminal proline substrates; Pro-7-amido-4-methylcoumarin + H2O -> Pro + 7-amino-4-methylcoumarin
Function: malfunction (enzyme deletion lead to an increase in the deformability of parasite-infected red cells and in reduced adherence to the endothelial cell receptor CD36 under flow conditions); physiological function (the Plasmodium falciparum S33 proline aminopeptidase is an exopeptidase associated with changes in erythrocyte deformability)
Localisation: extracellular (enzyme PfPAP contains a predicted protein export element. PfPAP is exported into the host red blood cell, where it locates in the cytoplasm)
Source tissue: enzyme PfPAP is transcribed throughout the intraerythrocytic asexual lifecycle and exported into the host red blood cells
pH optimum: 7.5 (assay at)
Temperature optimum: 37 °C (assay at)
Cloning: quantitative real-time PCR enzyme expression analysis, recombinant expression of the enzyme in Escherichia coli
Names used: Pf S33 proline aminopeptidase; PfPAP; Plasmodium falciparum S33 proline aminopeptidase; Prolyl aminopeptidase